MNXR206858: reaction in the MetaNetX namespace

Reaction: Siroheme [side 1] = Siroheme [side 2]
Mass and charge balanced. Transport between compartments.
Compounds:
- Siroheme (MNXM1583075; vmhM:sheme), C42H44FeN4O16, charge 0, SMILES C[C@@]1(CC(=O)O)/C2=C/C3=N/C(=C\C4=C(CC(=O)O)C(CCC(=O)O)=C(/C=C5[N-]C(=C\C(=N2)[C@H]1CCC(=O)O)/C(CC(=O)O)=C\5CCC(=O)[O-])N4)[C@@](C)(CC(=O)O)[C@@H]3CCC(=O)O.[Fe+2]

The same reaction in each source database:
- VMH SHEMEtex: Siroheme [extracellular] => Siroheme [periplasm]
